TRAPPC6A: pathway-derived functional interactions
Reactome functional interaction network. Organism: Homo sapiens.

TRAPPC6A acts on [catalysis, same complex, shared input] RAB1A.
TRAPPC6A acts on [catalysis] CHM, CHML, GDI1, GDI2.
TRAPPC6A is acted on by [catalysis] CSNK1D.
TRAPPC6A is functionally linked, without direction, to [same complex, shared input] AREG, CD59, CNIH1, CNIH2, CNIH3, COL7A1, CTSC, CTSZ, F5, F8, FOLR1, GOLGA2, GORASP1, GOSR2, GRIA1, LMAN1, MCFD2, SEC13, SEC22B, SEC23A, SEC23IP, SEC24A, SEC24B, SEC24C, SEC24D, SEC31A, SERPINA1, STX5, TGFA, TMED10, TMED2, USO1.
TRAPPC6A is functionally linked, without direction, to [same complex] TRAPPC1, TRAPPC10, TRAPPC11, TRAPPC12, TRAPPC13, TRAPPC2B, TRAPPC2L, TRAPPC3, TRAPPC4, TRAPPC5, TRAPPC6B, TRAPPC8, TRAPPC9.